Ethylenethiourea
Mus musculus, Comparative Toxicogenomics Database, MeSH D005031

Ethylenethiourea results in decreased expression of mRNA:
- Cyp19a1, Dio1, Dio2, Dio3, Inha, Pou5f1, Sox9, Star, Stra8, Sycp1, Thra, Thrb, Thrsp, Wnt4 (PMID 34571837)
- Bcl2, Egr1, Ergic1, Fzd5, Hmga1, Tg, Zfp36l2, Zfp524 (PMID 27905518)

Ethylenethiourea results in increased expression of mRNA:
- Cyp19a1, Dio3, Gja1 (PMID 34571837)

Ethylenethiourea results in decreased expression of protein:
- Amh, Cyp19a1 (PMID 34571837)

Ethylenethiourea affects the expression of mRNA:
- Dio2 (PMID 34571837)

Ethylenethiourea affects the expression of protein:
- Dio3 (PMID 34571837)

Interactions in context:
- [Chlorpyrifos co-treated with Ethylenethiourea] results in decreased expression of BCL2 mRNA (PMID 27905518)
- Ethylenethiourea inhibits the reaction [Triiodothyronine results in increased expression of CYP19A1 mRNA] (PMID 34571837)
- [Ethylenethiourea co-treated with Triiodothyronine] results in decreased expression of DIO2 mRNA (PMID 34571837)
- Ethylenethiourea inhibits the reaction [Triiodothyronine results in increased expression of DIO3 mRNA] (PMID 34571837)
- Ethylenethiourea inhibits the reaction [Triiodothyronine results in increased expression of ESR1 mRNA] (PMID 34571837)
- [Triiodothyronine co-treated with Ethylenethiourea] results in increased expression of GJA1 mRNA (PMID 34571837)
- [Triiodothyronine co-treated with Ethylenethiourea] results in decreased expression of INHA mRNA (PMID 34571837)
- Ethylenethiourea inhibits the reaction [Triiodothyronine results in increased expression of POU5F1 mRNA] (PMID 34571837)
- [Triiodothyronine co-treated with Ethylenethiourea] results in decreased expression of SOX9 mRNA (PMID 34571837)
- [Triiodothyronine co-treated with Ethylenethiourea] results in decreased expression of STAR mRNA (PMID 34571837)
- [Ethylenethiourea co-treated with Triiodothyronine] results in decreased expression of STRA8 mRNA (PMID 34571837)
- [Ethylenethiourea co-treated with Triiodothyronine] results in decreased expression of SYCP1 mRNA (PMID 34571837)
- [Chlorpyrifos co-treated with Ethylenethiourea] results in decreased expression of TG mRNA (PMID 27905518)
- [Triiodothyronine co-treated with Ethylenethiourea] results in decreased expression of THRA mRNA (PMID 34571837)
- Ethylenethiourea inhibits the reaction [Triiodothyronine results in increased expression of THRB mRNA] (PMID 34571837)
- [Ethylenethiourea co-treated with Triiodothyronine] results in increased expression of THRSP mRNA (PMID 34571837)
- [Triiodothyronine co-treated with Ethylenethiourea] results in decreased expression of WNT4 mRNA (PMID 34571837)

Effects on cell and tissue processes:
- [Chlorpyrifos co-treated with Ethylenethiourea] results in decreased erythrocyte maturation, in Bone Marrow (PMID 27905518)
- [Chlorpyrifos co-treated with Ethylenethiourea] results in decreased hemoglobin biosynthetic process, in Blood (PMID 27905518)
- Ethylenethiourea results in decreased hemoglobin biosynthetic process, in Blood (PMID 27905518)
- Ethylenethiourea affects thyroid hormone metabolic process, in Testis (PMID 34571837)
- [Ethylenethiourea affects thyroid hormone metabolic process] which results in decreased abundance of Thyroxine, in Testis (PMID 34571837)
